Organism: Mycobacterium tuberculosis (strain CDC 1551 / Oshkosh)

Member: Phenyloxazoline synthase MbtB, gene mbtB (MT2451), UniProt P9WQ62, EC 6.3.2.-
  Cofactors: pantetheine 4'-phosphate
  Function: Involved in the initial steps of the mycobactin biosynthetic pathway. Putatively couples activated salicylic acid with serine or threonine and cyclizes this precursor to the hydroxyphenyloxazoline ring system present in this class of siderophores. Essential for growth in macrophages.
Member: L-lysine N6-monooxygenase MbtG, gene mbtG (MT2446), UniProt P9WKF6, EC 1.14.13.59
  L-lysine + NADPH + O2 = N(6)-hydroxy-L-lysine + NADP(+) + H2O [RHEA:23228]
  Cofactors: FAD
  Function: Flavoprotein monooxygenase required for N-hydroxylation of the two acylated lysine residues during mycobactin assembly, thus producing the hydroxamate groups necessary for iron sequestration.
  Evidence for the pathway: experimental (PMID:9831524)
Member: Salicylate synthase, gene mbtI (MT2454), UniProt P9WFX0, EC 5.4.99.5, 4.2.99.21, 5.4.4.2
  chorismate = isochorismate [RHEA:18985]
  isochorismate = salicylate + pyruvate [RHEA:27874]
  chorismate = prephenate [RHEA:13897]
  Cofactors: Mg(2+)
  Evidence for the pathway: by similarity
Member: Lysine N-acyltransferase MbtK, gene mbtK (MT1389), UniProt P9WK14, EC 2.3.1.-
  Function: Acyltransferase required for the direct transfer of medium- to long-chain fatty acyl moieties from a carrier protein (MbtL) on to the epsilon-amino group of lysine residue in the mycobactin core.
Member: Acyl carrier protein MbtL, gene mbtL (MT1385), UniProt P9WQF0
  Location: Cytoplasm
  Function: Acyl carrier protein involved in the formation of acyl-S-ACP intermediates within the mycobactin biosynthesis process. The aliphatic chains carried by ACP are subsequently transferred on to the mycobactin core by MbtK (By similarity).
Member: Medium/long-chain-fatty-acid--[acyl-carrier-protein] ligase MbtM, gene mbtM (MT1387), UniProt P9WQ40, EC 6.2.1.20, 6.2.1.47
  a long-chain fatty acid + holo-[ACP] + ATP = a long-chain fatty acyl-[ACP] + AMP + diphosphate [RHEA:45588]
  a medium-chain fatty acid + holo-[ACP] + ATP = a medium-chain fatty acyl-[ACP] + AMP + diphosphate [RHEA:50460]
  Function: Activates lipidic moieties required for mycobactin biosynthesis. Converts medium- to long-chain aliphatic fatty acids into acyl adenylate, which is further transferred on to the phosphopantetheine arm of the carrier protein MbtL.
  Evidence for the pathway: by similarity
Member: Acyl-[acyl-carrier-protein] dehydrogenase MbtN, gene mbtN (MT1388), UniProt P9WQF8, EC 1.3.99.-
  Cofactors: FAD
  Function: Catalyzes the dehydrogenation at the alpha-beta position of ACP-bound acyl chains. This results in the introduction of a double bond in the lipidic chain, which is further transferred to the epsilon-amino group of lysine residue in the mycobactin core by MbtK (By similarity).

Pathway: mycobactin biosynthesis (siderophore biosynthesis) in Mycobacterium tuberculosis (strain CDC 1551 / Oshkosh).
